Possible Homo sapiens genes, matched automatically to the figure's text: STAT3, STAT1, ZDHHC12, ZDHHC3, ZDHHC7, ZDHHC23, ZDHHC5, GFAP, ZDHHC21, JAK1, CD36, JAK2, STAT5A, STAT2, IFNAR1, GSK3B, ZDHHC8, CXCL10, ZDHHC4

Caption: The modulation of JAK-STAT signaling by palmitoylationIn the JAK-STAT signaling pathway, JAK1, JAK2, STAT1, STAT3, and STAT5α can be palmitoylated. ZDHCC3 and ZDHHC7 can palmitoylate JAK1 at Cys541/542 to facilitate its activation. IFNAR1 palmitoylation at Cys463 benefits STAT1 and STAT2 activation. PA mediated by CD36 control STAT3 palmitoylation. ZDHHC3 and ZDHHC7 promote STAT3 palmitoylation at Cys108. ZDHHC5 increases STAT3 palmitoylation at Cys687 and Cys712. Gp130 palmitoylation mediated by ZDHHC5 and ZDHHC8, and GSK3β palmitoylation at Cys14 mediated by ZDHHC4 contribute to STAT3 activation. In addition, GFAP can be palmitoylated by ZDHHC5, ZDHHC12, ZDHHC21, and ZDHHC23. GFAP palmitoylation at Cys291 mediated by ZDHHC23 facilitates CXCL-10, IL-6, and GM-CSF secretion to activate STAT3. APT2 depalmitoylates STAT3. PA: palmitic acid
Paper: Regulation of pattern recognition receptor signaling by palmitoylation. Xiaocui Li, et al. iScience. 2025 Feb 21;28(2). PMC11772949, F8
Pathway figure: Modulation of JAK-STAT signaling by palmitoylationIn the JAK-STAT signaling pathway, JAK1, JAK2, STAT1, STAT3, and STAT5A can be palmitoylated
